Possible Homo sapiens genes, matched automatically to the figure's text: LPP, TLR1, TLR2, TLR6, MYD88, IL6

Caption: Possible mechanisms for the synergistic immune stimulation of TLR2 and NOD2 ligands. Stimulation with di- and triacylated Lpp triggers the TLR2-MyD88-dependent signaling pathway, resulting in NF-κB activation and induction of proinflammatory cytokines. The latter, particularly TNF-α, upregulate NOD expression as well as oligopeptide transporters, e.g., hPepT1 and SCL15A4, that also transport NOD agonists. PGN is also taken up in an endocytosis-like process, from where it can be translocated into cytoplasm by the endosomal transporter SCL15A4. How NODs are recruited to the plasma membrane is unknown. Lpp not only act as TLR2 agonists but are also able to cause membrane scrambling; whether this effect contributes to signaling or to facilitating PGN uptake is unknown. Both TLR2 and NOD activation lead finally to NF-κB activation, but the downstream adaptor molecules, RIP2 and MyD88, are different, thus excluding competition for a common adaptor protein and allowing synergistic NF-κB activation. PGN, peptidoglycan; Lpp, lipoproteins/lipopeptides; MyD88, myeloid differentiation primary response protein 88; NF-κB, nuclear factor kappa-light-chain enhancer; NOD, nucleotide binding oligomerization domain-containing protein; RIP2, receptor-interacting serine/threonine protein kinase 2.
Paper: Lipoproteins of Gram-Positive Bacteria: Key Players in the Immune Response and Virulence. Minh Thu Nguyen, et al. Microbiol Mol Biol Rev. 2016 Sep;80(3):891-903. PMC4981669, F4
Pathway figure: Possible mechanisms for the synergistic immune stimulation of TLR2 and NOD2 ligands
